4-ipomeanol
Oryctolagus cuniculus, Comparative Toxicogenomics Database, MeSH C001470

Interactions in context:
- CYP4B1 protein results in increased activity of 4-ipomeanol (PMID 15892579)
